Effect of RAS signaling components on neural stem cell differentiation
The impact of RASopathy-associated mutations on CNS development in mice and humans. Minkyung Kang, et al. Mol Brain. 2019;12:96. PMC6873535, F2

Effect of RAS signaling components on neural stem cell differentiation. Neural stem cells are able to generate progeny cells that terminally differentiate into neurons, oligodendrocytes, and astrocytes. a NF1 inactivation led to decreased neurogenesis in neonatal and adult mouse brains []. PTPN11 positively regulates neurogenesis at the expense of gliogenesis []. b NF1 negatively regulates gliogenesis, thus NF1 inactivation increases the number of glial progenitor cells and gliogenesis [, , , , , ]. PTPN11 suppresses gliogenesis by directly interacting with the JAK-STAT pathway, which promotes gliogenesis [, ]. c Hyperactivation of RAF1 induces the increase of glial lineage populations, including oligodendrocyte progenitor cells and astrocytes []. MEK is required for gliogenesis, and the hyperfunction of MEK1 leads to increase in glial populations [, ]. d BRAF and RAF1 positively regulate neuronal differentiation, and the disruption of BRAF or RAF1 impairs the ability of progenitor cells to differentiate into mature neurons in mouse brain [, ]. In consistent, iPSC containing hyperactivated BRAF mutant showed early maturation of neurons []. e Oligodendroglial lineage potential is restricted by NF1 in the adult hippocampus, and inactivation of NF1 allows the adult hippocampus to generate oligodendrocytes []. f BRAF is required for oligodendrocyte maturation and myelination during postnatal development []. g Hyperactivated HRAS leads to an acceleration of astroglial maturation [, ]. Blue and red arrows indicate positive and negative regulation, respectively.

Automatic matches of the figure's words to Homo sapiens gene names (unchecked): NF1, PTPN11, RAF1, BRAF, HRAS
